Reaction: 1-Bromo-2,3-propandiol <-> Glycidol + Hydrobromic acid (SABIO-RK)

Agrobacterium tumefaciens: In C-halide compounds (EC 3.8.1).
  1-Bromo-2,3-propandiol => Hydrobromic acid + Glycidol; rate law Michaelis-Menten; recombinant; pH 7.5, 30 °C; Km(1-Bromo-2,3-propandiol) 0.00043 M, kcat 20.1 s^-1, kcat/Km(1-Bromo-2,3-propandiol) 4.7e+04 M^-1 s^-1